Type: chemical
Organism: Homo sapiens

Curated causal relations that act on it:
Multiaminoacyl-tRNA synthetase (complex: EEF1E1, EPRS1, DARS1, IARS1, QARS1, RARS1, MARS1, AIMP1, AIMP2, KARS1, LARS1) up-regulates the quantity of [this chemical] by chemical modification.
  Evidence (PMID 28271488; Homo sapiens): Aminoacyl-tRNA synthetases (AARSs) are essential enzymes that specifically aminoacylate one tRNA molecule by the cognate amino acid. In mammals, nine synthetases, those specific for amino acids Arg, Asp, Gln, Glu, Ile, Leu, Lys, Met and Pro, associate into a multi-aminoacyl-tRNA synthetase complex, an association which is believed to play a key role in the cellular organization of translation, but also in the regulation of the translational and nontranslational functions of these enzymes.

methionine (small molecule) up-regulates the quantity of [this chemical] as its precursor.
  Evidence (PMID 28271488; Homo sapiens): Aminoacyl-tRNA synthetases (AARSs) are essential enzymes that specifically aminoacylate one tRNA molecule by the cognate amino acid. In mammals, nine synthetases, those specific for amino acids Arg, Asp, Gln, Glu, Ile, Leu, Lys, Met and Pro, associate into a multi-aminoacyl-tRNA synthetase complex, an association which is believed to play a key role in the cellular organization of translation, but also in the regulation of the translational and nontranslational functions of these enzymes.

tRNA(Met) (small molecule) up-regulates the quantity of [this chemical] as its precursor.
  Evidence (PMID 28271488; Homo sapiens): Aminoacyl-tRNA synthetases (AARSs) are essential enzymes that specifically aminoacylate one tRNA molecule by the cognate amino acid. In mammals, nine synthetases, those specific for amino acids Arg, Asp, Gln, Glu, Ile, Leu, Lys, Met and Pro, associate into a multi-aminoacyl-tRNA synthetase complex, an association which is believed to play a key role in the cellular organization of translation, but also in the regulation of the translational and nontranslational functions of these enzymes.

EEF1A1 (Elongation factor 1-alpha 1) up-regulates [this chemical] by relocalization.
  Evidence (PMID 23699257; Homo sapiens): During protein synthesis, eEF1A binds to and delivers aminoacylated tRNAs (aa-tRNAs) to the elongating ribosome (Fig. 1). GTP bound to eEF1A is hydrolyzed upon codon-anticodon match between an aa-tRNA in the A site of the ribosome and mRNA bound to the ribosome.

EEF1A1P5 (Putative elongation factor 1-alpha-like 3) up-regulates [this chemical] by relocalization.
  Evidence (PMID 23699257; Homo sapiens): During protein synthesis, eEF1A binds to and delivers aminoacylated tRNAs (aa-tRNAs) to the elongating ribosome (Fig. 1). GTP bound to eEF1A is hydrolyzed upon codon-anticodon match between an aa-tRNA in the A site of the ribosome and mRNA bound to the ribosome.

EEF1A2 (Elongation factor 1-alpha 2) up-regulates [this chemical] by relocalization.
  Evidence (PMID 23699257; Homo sapiens): During protein synthesis, eEF1A binds to and delivers aminoacylated tRNAs (aa-tRNAs) to the elongating ribosome (Fig. 1). GTP bound to eEF1A is hydrolyzed upon codon-anticodon match between an aa-tRNA in the A site of the ribosome and mRNA bound to the ribosome.

EIF5B (Eukaryotic translation initiation factor 5B) up-regulates the activity of [this chemical] by relocalization.
  Evidence (PMID 30551605; Homo sapiens): EIF5B was also shown to deliver Met-tRNAi into the P-site of the ribosome in an eIF2-independent translation initiation mechanism utilized by the CSFV and HCV IRESs

Regulated entity: Met-tRNA(Met)
Identifier: CHEBI:16635